Contribution of T- and B-cell intrinsic toll-like receptors to the adaptive immune response in viral infectious diseases
Contribution of T- and B-cell intrinsic toll-like receptors to the adaptive immune response in viral infectious diseases. Ejuan Zhang, et al. Cell Mol Life Sci. 2022;79(11):547. PMC9555683, F1

Interaction of TLR and TCR signaling pathways in T cells. Activation of naïve CD4 + and CD8 + T cells is initiated by recognition of the TCR and MHC/peptide complex. TCR signaling is transmitted by the CD3 molecule and then i.a. activates the PI3K/Akt/mTOR pathway, leading to the reprogramming of energy metabolism and activation of transcription factors, such as NF-κB, NFAT, and AP1. These transcription factors control the differentiation of T cells, the downstream production of cytokines, and upregulate the expression of TLRs (left panel). In the activated T cells, engagement of TLR agonists and TLRs initiates downstream signal cascades by recruiting adaptor proteins such as MyD88 or TRIF, leading to enhanced activation of PI3K/Akt/mTOR pathway, upregulated energy metabolism, and activates the transcription factors such as NF-κB and IRF4 to regulate the production of proinflammatory cytokines and chemokines (right panel). TLRs expressed in CD4 + and CD8 + T cells serve as costimulatory molecules in enhancing TCR signal-induced T-cell activation and function survival
